bile acid CoA-transferase
KEGG ortholog K15871
Symbol: baiF
EC: 2.8.3.25

[Reactions catalysed]
  Deoxycholoyl-CoA + Cholic acid <=> Deoxycholic acid + Choloyl-CoA (R07295)
  Lithocholoyl-CoA + Cholic acid <=> Lithocholic acid + Choloyl-CoA (R11539)

[Pathways]
  Secondary bile acid biosynthesis (map00121)

[Functional classification]
  Enzymes > 2. Transferases > 2.8  Transferring sulfur-containing groups > 2.8.3  CoA-transferases > 2.8.3.25  bile acid CoA-transferase

[Cross-references]
  COG: COG1804

[References]
  Ridlon JM et al. Isolation and characterization of a bile acid inducible 7alpha-dehydroxylating operon in Clostridium hylemonae TN271. Anaerobe 16:137-46 (2010) doi:10.1016/j.anaerobe.2009.05.004
  Ye HQ et al. The bile acid-inducible baiF gene from Eubacterium sp. strain VPI 12708 encodes a bile acid-coenzyme A hydrolase. J Lipid Res 40:17-23 (1999) PMID:9869646
  Ridlon JM and Hylemon PB. Identification and characterization of two bile acid coenzyme A transferases from Clostridium scindens, a bile acid 7alpha-dehydroxylating intestinal bacterium. J Lipid Res 53:66-76 (2012) doi:10.1194/jlr.M020313
